Curated chemical-gene interactions, Comparative Toxicogenomics Database
Organism: Danio rerio

The compound results in decreased expression of mRNA:
- acox1, adh8a, adh8b, cpt1b, hmgcra, pex11a, sardh (PMID 32979392)

The compound results in increased expression of mRNA:
- celf3a, cyp26a1 (PMID 32979392)

Effects on cell and tissue processes:
- the compound results in decreased embryo development, in Embryo, Nonmammalian (PMID 32979392)
- the compound affects pericardium development, in Embryo, Nonmammalian, Pericardium (PMID 32979392)
- the compound affects vitellogenesis, in Embryo, Nonmammalian (PMID 32979392)

Compound: 2-ethylhexanol (MeSH C034017)
